Transport systems of one family in the Transporter Classification Database ().

Type 2A encapsulin shell protein SrpI (SynE7) of 306 aas. See fanily description for details (Nichols et al. 2021).
Example: SrpI of Synechococcus elongatus PCC 7942
Substrates: cysteine
Protein: enc (Q55032) - Type 2A encapsulin shell protein SrpI - Synechococcus elongatus (strain ATCC 33912 / PCC 7942 / FACHB-805) (Anacystis nidulans R2) - Encapsulin nanocompartment

Encapsulin of 307 aas, a type 2A encapsulin shell protein, EncP2 It forms encapsulin nanocompartments about 24 nm in diameter from 60 monomers. Probably encapsulates at least cysteine desulfurase (CyD, AC O32975) and allows passage of cysteine into its interior, probably involved in sulfur metabolism (Triccas et al. 1996).
Example: EncP2 of Mycobacterium leprae
Substrates: cysteine
Protein: enc (P46841) - Type 2A encapsulin shell protein - Mycobacterium leprae (strain TN) - Encapsulin nanocompartment

Type 2A encapsulin shell protein of 303 aas. The protein has two halves, the N-terminal domain is uniformly hydrophilic while the C-terminal domain contains 4 short regions of moderate hydrophobicity.
Example: Encapsulin of Hyphomicrobium nitrativoran
Protein: V5SGX5 - Membrane protein - Hyphomicrobium nitrativorans NL23

The entry described above is The Bacterial/Archaeal Nanocompartment Encapsulin Shell Protein3 (BANC-SP3) Family (TC 1.S.8).